# Atezolizumab (USAN/INN)
KEGG drug D10773
Also called: Atezolizumab (genetical recombination) (JAN); Tecentriq (TN)

## Properties
- Formula: C6446H9902N1706O1998S42
- Exact mass: 144521.3941
- Mol weight: 144610.63
- Type: Peptide Monoclonal antibody
- Sequence: (Heavy chain) EVQLVESGGG LVQPGGSLRL SCAASGFTFS DSWIHWVRQA PGKGLEWVAW ISPYGGSTYY ADSVKGRFTI SADTSKNTAY LQMNSLRAED TAVYYCARRH WPGGFDYWGQ GTLVTVSSAS TKGPSVFPLA PSSKSTSGGT AALGCLVKDY FPEPVTVSWN SGALTSGVHT FPAVLQSSGL YSLSSVVTVP SSSLGTQTYI CNVNHKPSNT KVDKKVEPKS CDKTHTCPPC PAPELLGGPS VFLFPPKPKD TLMISRTPEV TCVVVDVSHE DPEVKFNWYV DGVEVHNAKT KPREEQYAST YRVVSVLTVL HQDWLNGKEY KCKVSNKALP APIEKTISKA KGQPREPQVY TLPPSREEMT KNQVSLTCLV KGFYPSDIAV EWESNGQPEN NYKTTPPVLD SDGSFFLYSK LTVDKSRWQQ GNVFSCSVMH EALHNHYTQK SLSLSPGK (Light chain) DIQMTQSPSS LSASVGDRVT ITCRASQDVS TAVAWYQQKP GKAPKLLIYS ASFLYSGVPS RFSGSGSGTD FTLTISSLQP EDFATYYCQQ YLYHPATFGQ GTKVEIKRTV AAPSVFIFPP SDEQLKSGTA SVVCLLNNFY PREAKVQWKV DNALQSGNSQ ESVTEQDSKD STYSLSSTLT LSKADYEKHK VYACEVTHQG LSSPVTKSFN RGEC (Disulfide bridge: H22-H96, H145-H201, H221-L214, H227-H'227, H230-H'230, H262-H322, H368-H426, H'22-H'96, H'145-H'201, H'221-L'214, H'262-H'322, H'368-H'426, L23-L88, L134-L194, L'23-L'88, L'138-L'194)

## Efficacy
- Antineoplastic, Immune checkpoint inhibitor, Anti-PD-L1 antibody

## Diseases
- Urothelial carcinoma
- Urothelial carcinoma (PD-L1 expressed)
- Non-small cell lung cancer
- Breast cancer (PD-L1 expressed, HR negative, HER2 negative)
- Small cell lung cancer
- Hepatocellular carcinoma

## Targets
- PDL1 (CD274)

## Pathways of the targets
- Cell adhesion molecules (hsa04514)
- PD-L1 expression and PD-1 checkpoint pathway in cancer (hsa05235)

## Class
- Antineoplastic
- DG02938  Immune checkpoint inhibitor

## Classification
- Anatomical Therapeutic Chemical (ATC) classification > L ANTINEOPLASTIC AND IMMUNOMODULATING AGENTS > L01 ANTINEOPLASTIC AGENTS > L01F MONOCLONAL ANTIBODIES AND ANTIBODY DRUG CONJUGATES > L01FF PD-1/PDL-1 (Programmed cell death protein 1/death ligand 1) inhibitors > L01FF05 Atezolizumab
- USP drug classification > Antineoplastics > Monoclonal Antibody/Antibody-Drug Conjugate > Anti-PD1 Antibodies > Atezolizumab
- Therapeutic category of drugs in Japan > 4  Agents affecting cellular function > 42  Antineoplastics > 429  Miscellaneous > 4291  Other Antitumors
- Drug groups > Antineoplastic > DG02938  Immune checkpoint inhibitor
- Drug classes > Antineoplastic > DG02938  Immune checkpoint inhibitor
- Target-based classification of drugs > Cell surface molecules and ligands > Other cell surface molecules > Immune checkpoints > PDL1 (CD274)
- New drug approvals in the USA [br08319.html] > New molecular entities and new therapeutic biological products
- New drug approvals in Europe [br08329.html] > European public assessment reports (EPAR) authorised medicine
- New drug approvals in Japan [br08318.html] > Drugs with new active ingredients
- New drug approvals in the USA, Europe and Japan [br08328.html] > Approval dates by FDA, EMA and PMDA
- Pharmacogenomic biomarkers [br08341.html] > Somatic variations in targeted cancer therapies

## Comment
- Therapeutic category: 4291
- ATC code: L01FF05
- Product: D10773<JP/US>

## Cross-references
- CAS: 1380723-44-3
- PubChem: 312642102
